benz(a)anthracene (part 1 of 4)
Mus musculus, Comparative Toxicogenomics Database, MeSH C030935

Benz(a)anthracene results in increased expression of mRNA:
- Aatk, Abcc3, Abhd15, Abhd6, Accs, Acvr1b, Adam22, Adamdec1, Adcy7, Adgre4, Adora1, Agbl2, Agrp, Agtr1a, Ahrr, Aifm3, Akap8, Akap8l, Alg6, Alkal1, Alox12, Alox5, Alpl, Amdhd2, Angpt2, Ankzf1, Anp32a, Anxa10, Ap5s1, Apobec3, Appl2, Arhgap4, Arhgap45, Arih2, Arl5c, Art4, Atosa, Atp11a, Bach2, Bank1, Bcl2l14, Bclaf1, Bend3, Bfsp2, Bmf, Bmx, Btla, Cacna1i, Calcr, Camk2g, Capn11, Caps2, Card11, Ccdc121, Ccdc28b, Ccdc30, Ccdc39, Ccdc78, Ccdc81, Ccdc82, Ccl11, Ccm2l, Ccr3, Ccr6, Ccr7, Cd151, Cd19, Cd300c2, Cd300lf, Cd69, Cd79a, Cd79b, Cd84, Cd8b1, Cdc14b, Cep70, Cep95, Cfap43, Cfap65, Cfl1, Cgn, Chil4, Chkb, Chst3, Chst8, Ciart, Cimap2, Cirbp, Clec1a, Clip4, Clk2, Clk4, Clmn, Cntrl, Cpne5, Cr2, Crnde, Cry2, Csf2rb2, Cst8, Cstad, Cul9, Cxcr5, Cyp2e1, Cys1, Dact2, Dbp, Ddb2, Dennd1c, Dgkq, Dhx34, Dhx35, Dnaaf4, Dnah10, Dnah2, Dnah7a, Dnah8, Dock6, Dok3, Dot1l, Dusp2, Dync2i1, Edn1, Eeig1, Efcab12, Efhb, Egfl7, Ehd4, Eif2ak4, Eif2s3y, Elovl1, Epha1, Epm2aip1, Epor, Eps8l1, Etfbkmt, Etv5, Eva1a, Ewsr1, Exoc3l, Exosc7, Fabp1, Fabp12, Fam135a, Fam76b, Fastk, Fbxl12, Fbxl13, Fbxl20, Fcer2a (PMID 26377693)
- Fcmr, Fcrla, Fgf7, Fgg, Flt3l, Fnbp4, Fus, Fzd4, Fzd6, Gabbr1, Gas5, Gcc2, Gdf10, Gdnf, Gkn2, Gmnn, Gpcpd1, Gpr174, Gpx6, Gramd1a, Greb1, Grk3, Gsap, Gsdma2, Gsta2, Gtf3c2, Gtpbp2, H2bc27, H2-DMb2, H2-Eb2, H2-M2, H2-Oa, H2-Ob, Haghl, Haus4, Haus5, Hc, Hck, Hdac10, Herc1, Herc3, Hes2, Hkdc1, Hlf, Hmgn2, Hnrnpa2b1, Hnrnpdl, Hsd3b7, Hunk, Icosl, Idua, Iffo1, Ighv1-77, Igl, Iglv1, Igsf6, Il4i1, Il7r, Inpp5k, Ints6l, Iqce, Iqsec3, Irag2, Itih4, Jak3, Kazn, Kcne3, Kctd12b, Kif21b, Kit, Klhdc9, Klrd1, Krabd3, Krt31, Lca5l, Lefty1, Leng8, Lrp12, Lrrc36, Lrrc71, Lrtm2, Lsm14b, Lyzl4, Lztr1, Mageh1, Malt1, Map3k14, Map4k2, Marchf1, Mbip, Mcm6, Mcoln3, Mcpt1, Megf6, Mesp1, Mettl18, Mfsd2a, Mical1, Mlph, Mmp8, Ms4a1, Ms4a4a, Ms4a8a, Mthfd1l, Muc4, Myo1g, Nceh1, Nemp2, Nfkbid, Nfrkb, Nherf1, Noxo1, Nr1d2, Nrg4, Nsg2, Nsmaf, Ntf3, Nudt13, Nupr1, Osbpl3, Palmd, Pank4, Paqr7, Paxbp1, Pcdhac2, Pclo, Pcp2, Pcp4l1, Pcsk4, Pde4a, Pde9a, Pdgfrb, Pdia2, Per2, Per3, Pfkfb2, Pheta2, Pid1, Pigt, Pih1d2, Pilra, Pitpnm3, Pkn3, Pla2g2d, Pla2g6, Pla2g7, Plekhd1, Plekhg6, Polg2, Polm (PMID 26377693)
- Pou2af1, Ppara, Ppp4r4, Prkcb, Prodh, Proz, Prpf39, Prpf40b, Prr5l, Ptpn6, Rab44, Ralgapa2, Rap1gap, Raph1, Rara, Rasd2, Rbbp6, Rbm26, Rbm39, Rbmx, Rbpjl, Rdh5, Rgs11, Rgs12, Rgs2, Rgs3, Rgs9, Ripor2, Rmdn1, Rnaseh2b, Rprm, Rrn3, Rtel1, Rufy4, Rwdd3, Saa1, Saa2, Saa3, Sap25, Saxo2, Scn4b, Scyl3, Serpina10, Serpina3f, Serpina3g, Serpina3h, Serpina3i, Setd4, Clasrp, Shisa2, Siglecg, Sipa1l2, Sirt4, Skap1, Slc25a45, Slc26a11, Slc30a1, Slc36a2, Slc50a1, Slco2b1, Snhg17, Sord, Sox17, Spata1, Spata2l, Spata7, Spef2, Spib, Srsf6, St8sia4, Stap2, Stk35, Stx17, Szt2, T2, Tatdn3, Tbc1d10c, Tbc1d2, Tbx3, Tceanc2, Tef, Tex11, Tff1, Thap7, Tifa, Tipin, Tle6, Tlr1, Tlr12, Tmem44, Tmem82, Tnfrsf13b, Tnfrsf13c, Tnfrsf4, Tnfsf13os, Togaram2, Trim11, Trpc3, Trpc6, Trpm6, Trub2, Tsku, Tspan1, Tspan4, Tspyl3, Ttc16, Ttll6, Tubgcp3, Tyw5, Ube2g1, Usp2, Vamp2, Vwa3a, Wee1, Wipf3, Xkrx, Xrn2, Ybx1, Zbtb11os1, Zc3h6, Zc3h7a, Zcchc12, Zer1, Zfp346, Zfp511, Zfp641, Zfp704, Zfp710, Zfp783, Zfp961, Zfyve21, Zmym3, Zmynd10, Zfp512b, Zscan26 (PMID 26377693)
- Acox1, Cyp1b1 (PMID 10497882)
- Cyp1a1 (PMID 12117779)
- Cyp1a2 (PMID 17825862)
- Dmp1 (PMID 19000923)

Benz(a)anthracene results in decreased expression of mRNA:
- A1cf, Abcc5, Abcc9, Abraxas2, Acin1, Acnat2, Acoxl, Adm, Adra1b, Ago4, Ahnak, Ahnak2, Akap13, Aldh1l1, Apol9a, Apol9b, Aqp4, Arap2, Arglu1, Arhgap20, Arhgap23, Arid4a, Ascc3, Asgr1, Asph, Atad2b, Atp2a2, Atp6v0e2, Avpr1a, B4galt5, Baat, Bag3, Banp, Bmal1, Bmp7, Brwd1, Btg1, C2, C2cd3, Cacybp, Ca14, Ccl27a, Ccnjl, Ccnl1, Cdc40, Cdh1, Cdkn1a, Cep85l, Chd2, Chka, Chmp4b, Chordc1, Chrna4, Cib3, Cish, Cldn1, Cldn2, Cldnd1, Clmp, Clock, Cobl, Col20a1, Col27a1, Col4a4, Col5a3, mt-Co1, Crb2, Crip3, Crk, Csf2ra, Cstf3, Cyp17a1, Cyp21a1, Cyp2j5, Cyp2j9, Cyp3a59, D9Ertd115e, Dancr, Dcaf12l2, Dcdc2a, Ddx17, Dhrs7b, Dhx58, Diaph1, Dio2, Diras2, Dnaja1, Dnaja4, Dnajb1, Dnajc21, Dst, Dubr, Dvl3, Echdc2, Ehbp1, Eif3j1, Enpp3, Epb41, Exoc6b, Farp1, Fgd6, Fgfr1op2, Firre, Fkbp1a, Fn3k, Folr2, Foxa2, Foxq1, Fras1, Frg1, Gadd45g, Galnt15, Gas1, Gbe1, Gbp11, Gbp6, Gfra4, Gja5, Gjc2, Glt8d1, Glt8d2, Gon4l, Gprin3, Gramd1c, Grb10, Gt(ROSA)26Sor, Helz2, Hmgn5, Hnmt, Hnrnpc, Hnrnph1, Hspa1a, Hspa8, Hspd1, Htatsf1, Hyal1, Ifi203, Ifi27, Ifi27l2a, Ifi44, Ifit1, Ifit3, Igfbp5, Ighg, Iigp1, Ilrun, Inafm2, Irf2bp2, Irf7, Isg15 (PMID 26377693)
- Itgb1, Itpripl2, Itsn1, Jade1, Kcnq1ot1, Kitl, Klf12, Klf5, Klk1b24, Klk1b5, Kmt5a, Krtap19-4, Krtap20-2, Krtcap3, Kyat1, Lcorl, Leo1, Lipa, Lratd1, Lrrk1, Lrrn4, Luc7l3, Ly6c1, Magt1, Manf, Mat2a, Mboat2, Mdm4, Mecom, Meiob, Mfap1b, Mgat2, Mia3, Mideas, Mirg, Mkks, Mmd2, Ifi211, Morc4, Mphosph10, Mrln, Mrps6, Msln, Mtx3, Mucl1, Mup19, Mup2, Mup6, Mup9, Mx2, Myadm, Myom3, Nap1l4, Nat8b-ps, Nbeal1, Ncbp2, mt-Nd6, Ndor1, Neb, Necab1, Nfil3, Nhej1, Nlrc5, Nostrin, Nphp1, Nr1h5, Nrbp2, Nsd1, Nxpe2, Oas1b, Oas2, Oga, Or2a54, Pak3, Palld, Pank3, Parm1, Pcdhga9, Pcyt2, Pde5a, Pde6c, Pdlim5, Pgap2, Phf20l1, Plcb1, Plekha8, Plxna2, Pnn, Polr1b, Ppargc1a, Ppfibp1, Ppp1r3c, Prlr, Proser2, Prpf38b, Psg23, Psip1, Ptpn5, Ptpn9, Rab11fip1, Rassf4, Rin2, Rbm15b, Rbm3, Rbp1, Rhob, Rhou, Rmrp, Rrp12, Rsad2, Rtp3, S1pr1, Samd9l, Scoc, Sesn2, Setd1b, Sfi1, Sfn, Sfrp2, Sh3d19, Shld2, Siglech, Slc22a28, Slc35d1, Slc43a3, Slc49a4, Slc5a3, Slc7a11, Smarca5-ps, Smurf2, Snap23, Snora47, Snora74a, Snord3b1, Snrnp70, Spata22, Spcs2, Spin1, Spon2, Spop, Sptan1, Srsf11, Ssb, Stat2, Stau2, Stox2, Sulf1, Syne1, Syne2, Syvn1, Taf1 (PMID 26377693)
- Tcaf1, Tcf12, Tfcp2l1, Tff3, Tfpi2, Thbs1, Thrap3, Tle1, Tle2, Tmc4, Tmem141, Tmem245, Tmem25, Tmem80, Tmod4, Tnc, Tpr, Trim12a, Trim2, Trim35, Tshz2, Ttc19, Tubb2a, Txlna, Ubfd1, Ubqln1, Ugt1a6a, Upk3b, Ushbp1, Usp18, Utp14a, Utrn, Vps16, Vsig2, Wfdc12, Wt1, Xaf1, Zbtb16, Zbtb38, Zdhhc22, Zfp33b, Zfp36l1, Zfp62, Zfp664, Zfp760, Zfp809, Zfp930, Zkscan3, Zmym6, Zmynd15 (PMID 26377693)

Benz(a)anthracene affects the expression of mRNA:
- Aasdh, Acrbp, Adrb3, Als2cl, Ankrd16, Ap5z1, Apbb3, Arrdc2, Atg16l2, Azin1, Ccdc68, Ccnl2, Chpf2, Clec2d, Clk1, Crebzf, Cutal, Ddx5, Dido1, Fam193b, Igflr1, Izumo4, Kifc2, Klhdc8b, Lgals4, Lime1, Lrrc45, Mapk8ip3, Meg3, Mir17hg, Neat1, Nktr, Nxf1, Ogt, Pan2, Pisd-ps3, Pnisr, Ppox, Rabep2, Rbm33, Rnu1b6, Rnu2-10, Slc15a2, Slc2a4rg-ps, Smg1, Sned1, Snhg11, Srsf5, Synj2bp, Tmem150a, Upf3b, Zbtb20, Zfc3h1, Zfp692 (PMID 26377693)

Benz(a)anthracene results in increased expression of protein:
- Acox1, Cyp1b1 (PMID 10497882)
- Cyp1a1 (PMID 2154339)
- Ephx1 (PMID 2208584)
- Trp53 (PMID 22120587)

Benz(a)anthracene results in increased stability of protein:
- Cyp1b1 (PMID 8022408)

Benz(a)anthracene results in increased activity of protein:
- Gpd1 (PMID 10497882)

Interactions in context:
- [Benzo(a)pyrene co-treated with benz(a)anthracene co-treated with benzo(b)fluoranthene co-treated with chrysene] results in increased expression of AAAS mRNA (PMID 27858113)
- [Benzo(a)pyrene co-treated with benz(a)anthracene co-treated with benzo(b)fluoranthene co-treated with chrysene] results in decreased expression of ABCC5 mRNA (PMID 27858113)
- [Benzo(a)pyrene co-treated with benz(a)anthracene co-treated with benzo(b)fluoranthene co-treated with chrysene] results in decreased expression of ABI3BP mRNA (PMID 27858113)
- [Benzo(a)pyrene co-treated with benz(a)anthracene co-treated with benzo(b)fluoranthene co-treated with chrysene] results in increased expression of ABLIM1 mRNA (PMID 27858113)
- [Benzo(a)pyrene co-treated with benz(a)anthracene co-treated with benzo(b)fluoranthene co-treated with chrysene] results in decreased expression of ABRAXAS2 mRNA (PMID 27858113)
- [Benzo(a)pyrene co-treated with benz(a)anthracene co-treated with benzo(b)fluoranthene co-treated with chrysene] results in decreased expression of ACIN1 mRNA (PMID 27858113)
- [Benzo(a)pyrene co-treated with benz(a)anthracene co-treated with benzo(b)fluoranthene co-treated with chrysene] results in decreased expression of ACOT1 mRNA (PMID 27858113)
- benz(a)anthracene promotes the reaction [[ACOX1 protein results in increased metabolism of Palmitoyl Coenzyme A] which results in increased chemical synthesis of Hydrogen Peroxide] (PMID 10497882)
- [Benzo(a)pyrene co-treated with benz(a)anthracene co-treated with benzo(b)fluoranthene co-treated with chrysene] results in decreased expression of ACOXL mRNA (PMID 27858113)
- [Benzo(a)pyrene co-treated with benz(a)anthracene co-treated with benzo(b)fluoranthene co-treated with chrysene] results in decreased expression of ADAMTS14 mRNA (PMID 27858113)
- [Benzo(a)pyrene co-treated with benz(a)anthracene co-treated with benzo(b)fluoranthene co-treated with chrysene] results in increased expression of ADD3 mRNA (PMID 27858113)
- [Benzo(a)pyrene co-treated with benz(a)anthracene co-treated with benzo(b)fluoranthene co-treated with chrysene] results in increased expression of ADGRL4 mRNA (PMID 27858113)
- [Benzo(a)pyrene co-treated with benz(a)anthracene co-treated with benzo(b)fluoranthene co-treated with chrysene] results in decreased expression of ADM mRNA (PMID 27858113)
- [Benzo(a)pyrene co-treated with benz(a)anthracene co-treated with benzo(b)fluoranthene co-treated with chrysene] results in increased expression of AEN mRNA (PMID 27858113)
- [Benzo(a)pyrene co-treated with benz(a)anthracene co-treated with benzo(b)fluoranthene co-treated with chrysene] results in decreased expression of AGBL2 mRNA (PMID 27858113)
- [Benzo(a)pyrene co-treated with benz(a)anthracene co-treated with benzo(b)fluoranthene co-treated with chrysene] results in decreased expression of AGO2 mRNA (PMID 27858113)
- [Benzo(a)pyrene co-treated with benz(a)anthracene co-treated with benzo(b)fluoranthene co-treated with chrysene] results in decreased expression of AHCYL2 mRNA (PMID 27858113)
- [Benzo(a)pyrene co-treated with benz(a)anthracene co-treated with benzo(b)fluoranthene co-treated with chrysene] results in decreased expression of AHNAK mRNA (PMID 27858113)
- AHR affects the susceptibility to benz(a)anthracene (PMID 12117779)
- AHR protein affects the reaction [benz(a)anthracene inhibits the reaction [EGF protein binds to EGFR protein]] (PMID 6309801)
- benz(a)anthracene binds to and results in increased activity of AHR protein (PMID 1658612)
- benz(a)anthracene inhibits the reaction [Tetrachlorodibenzodioxin binds to AHR protein] (PMID 3005314)
- [Benzo(a)pyrene co-treated with benz(a)anthracene co-treated with benzo(b)fluoranthene co-treated with chrysene] results in increased expression of AHRR mRNA (PMID 27858113)
- [Benzo(a)pyrene co-treated with benz(a)anthracene co-treated with benzo(b)fluoranthene co-treated with chrysene] results in decreased expression of AIF1 mRNA (PMID 27858113)
- [Benzo(a)pyrene co-treated with benz(a)anthracene co-treated with benzo(b)fluoranthene co-treated with chrysene] results in decreased expression of AKAP7 mRNA (PMID 27858113)
- [Benzo(a)pyrene co-treated with benz(a)anthracene co-treated with benzo(b)fluoranthene co-treated with chrysene] results in decreased expression of ANGPTL4 mRNA (PMID 27858113)
- [Benzo(a)pyrene co-treated with benz(a)anthracene co-treated with benzo(b)fluoranthene co-treated with chrysene] results in decreased expression of ANK3 mRNA (PMID 27858113)
- [Benzo(a)pyrene co-treated with benz(a)anthracene co-treated with benzo(b)fluoranthene co-treated with chrysene] results in decreased expression of ANKRD12 mRNA (PMID 27858113)
- [Benzo(a)pyrene co-treated with benz(a)anthracene co-treated with benzo(b)fluoranthene co-treated with chrysene] results in decreased expression of ANPEP mRNA (PMID 27858113)
- [Benzo(a)pyrene co-treated with benz(a)anthracene co-treated with benzo(b)fluoranthene co-treated with chrysene] results in increased expression of APOL11B mRNA (PMID 27858113)
- [Benzo(a)pyrene co-treated with benz(a)anthracene co-treated with benzo(b)fluoranthene co-treated with chrysene] results in decreased expression of APOL9A mRNA (PMID 27858113)
- [Benzo(a)pyrene co-treated with benz(a)anthracene co-treated with benzo(b)fluoranthene co-treated with chrysene] results in decreased expression of APOL9B mRNA (PMID 27858113)
- [Benzo(a)pyrene co-treated with benz(a)anthracene co-treated with benzo(b)fluoranthene co-treated with chrysene] results in decreased expression of AREG mRNA (PMID 27858113)
- [Benzo(a)pyrene co-treated with benz(a)anthracene co-treated with benzo(b)fluoranthene co-treated with chrysene] results in decreased expression of ARGLU1 mRNA (PMID 27858113)
- [Benzo(a)pyrene co-treated with benz(a)anthracene co-treated with benzo(b)fluoranthene co-treated with chrysene] results in decreased expression of ARHGEF38 mRNA (PMID 27858113)
- [Benzo(a)pyrene co-treated with benz(a)anthracene co-treated with benzo(b)fluoranthene co-treated with chrysene] results in increased expression of ARHGEF40 mRNA (PMID 27858113)
- [Benzo(a)pyrene co-treated with benz(a)anthracene co-treated with benzo(b)fluoranthene co-treated with chrysene] results in decreased expression of ARMC6 mRNA (PMID 27858113)
- [Benzo(a)pyrene co-treated with benz(a)anthracene co-treated with benzo(b)fluoranthene co-treated with chrysene] results in decreased expression of ARRDC4 mRNA (PMID 27858113)
- [Benzo(a)pyrene co-treated with benz(a)anthracene co-treated with benzo(b)fluoranthene co-treated with chrysene] results in increased expression of ARXES2 mRNA (PMID 27858113)
- [Benzo(a)pyrene co-treated with benz(a)anthracene co-treated with benzo(b)fluoranthene co-treated with chrysene] results in decreased expression of ASGR2 mRNA (PMID 27858113)
- [Benzo(a)pyrene co-treated with benz(a)anthracene co-treated with benzo(b)fluoranthene co-treated with chrysene] results in decreased expression of ASPH mRNA (PMID 27858113)
- [Benzo(a)pyrene co-treated with benz(a)anthracene co-treated with benzo(b)fluoranthene co-treated with chrysene] results in decreased expression of ATP13A3 mRNA (PMID 27858113)
- [Benzo(a)pyrene co-treated with benz(a)anthracene co-treated with benzo(b)fluoranthene co-treated with chrysene] results in decreased expression of ATP2A2 mRNA (PMID 27858113)
- [Benzo(a)pyrene co-treated with benz(a)anthracene co-treated with benzo(b)fluoranthene co-treated with chrysene] results in decreased expression of B4GALT1 mRNA (PMID 27858113)
- [Benzo(a)pyrene co-treated with benz(a)anthracene co-treated with benzo(b)fluoranthene co-treated with chrysene] results in decreased expression of BATF mRNA (PMID 27858113)
- [Benzo(a)pyrene co-treated with benz(a)anthracene co-treated with benzo(b)fluoranthene co-treated with chrysene] results in increased expression of BAX mRNA (PMID 27858113)
- [Benzo(a)pyrene co-treated with benz(a)anthracene co-treated with benzo(b)fluoranthene co-treated with chrysene] results in decreased expression of BCL3 mRNA (PMID 27858113)
- [Benzo(a)pyrene co-treated with benz(a)anthracene co-treated with benzo(b)fluoranthene co-treated with chrysene] results in increased expression of BCL6B mRNA (PMID 27858113)
- [Benzo(a)pyrene co-treated with benz(a)anthracene co-treated with benzo(b)fluoranthene co-treated with chrysene] results in decreased expression of BCL7B mRNA (PMID 27858113)
- [Benzo(a)pyrene co-treated with benz(a)anthracene co-treated with benzo(b)fluoranthene co-treated with chrysene] results in increased expression of BHLHE40 mRNA (PMID 27858113)
- [Benzo(a)pyrene co-treated with benz(a)anthracene co-treated with benzo(b)fluoranthene co-treated with chrysene] results in increased expression of BIRC5 mRNA (PMID 27858113)
- [Benzo(a)pyrene co-treated with benz(a)anthracene co-treated with benzo(b)fluoranthene co-treated with chrysene] results in increased expression of BLOC1S2 mRNA (PMID 27858113)
- [Benzo(a)pyrene co-treated with benz(a)anthracene co-treated with benzo(b)fluoranthene co-treated with chrysene] results in decreased expression of BMAL1 mRNA (PMID 27858113)
- [Benzo(a)pyrene co-treated with benz(a)anthracene co-treated with benzo(b)fluoranthene co-treated with chrysene] results in decreased expression of BMPR2 mRNA (PMID 27858113)
- [Benzo(a)pyrene co-treated with benz(a)anthracene co-treated with benzo(b)fluoranthene co-treated with chrysene] results in increased expression of BSCL2 mRNA (PMID 27858113)
- [Benzo(a)pyrene co-treated with benz(a)anthracene co-treated with benzo(b)fluoranthene co-treated with chrysene] results in increased expression of BTLA mRNA (PMID 27858113)
- [Benzo(a)pyrene co-treated with benz(a)anthracene co-treated with benzo(b)fluoranthene co-treated with chrysene] results in decreased expression of C2CD3 mRNA (PMID 27858113)
- [Benzo(a)pyrene co-treated with benz(a)anthracene co-treated with benzo(b)fluoranthene co-treated with chrysene] results in decreased expression of C5AR2 mRNA (PMID 27858113)
- [Benzo(a)pyrene co-treated with benz(a)anthracene co-treated with benzo(b)fluoranthene co-treated with chrysene] results in decreased expression of C7 mRNA (PMID 27858113)
- [Benzo(a)pyrene co-treated with benz(a)anthracene co-treated with benzo(b)fluoranthene co-treated with chrysene] results in decreased expression of CABP5 mRNA (PMID 27858113)
- [Benzo(a)pyrene co-treated with benz(a)anthracene co-treated with benzo(b)fluoranthene co-treated with chrysene] results in decreased expression of CAR14 mRNA (PMID 27858113)
- [Benzo(a)pyrene co-treated with benz(a)anthracene co-treated with benzo(b)fluoranthene co-treated with chrysene] results in decreased expression of CAV1 mRNA (PMID 27858113)
- [Benzo(a)pyrene co-treated with benz(a)anthracene co-treated with benzo(b)fluoranthene co-treated with chrysene] results in decreased expression of CBFA2T3 mRNA (PMID 27858113)
- [Benzo(a)pyrene co-treated with benz(a)anthracene co-treated with benzo(b)fluoranthene co-treated with chrysene] results in increased expression of CCBE1 mRNA (PMID 27858113)
- [Benzo(a)pyrene co-treated with benz(a)anthracene co-treated with benzo(b)fluoranthene co-treated with chrysene] results in increased expression of CCDC184 mRNA (PMID 27858113)
- [Benzo(a)pyrene co-treated with benz(a)anthracene co-treated with benzo(b)fluoranthene co-treated with chrysene] results in decreased expression of CCL4 mRNA (PMID 27858113)
- [Benzo(a)pyrene co-treated with benz(a)anthracene co-treated with benzo(b)fluoranthene co-treated with chrysene] results in decreased expression of CCL5 mRNA (PMID 27858113)
- [Benzo(a)pyrene co-treated with benz(a)anthracene co-treated with benzo(b)fluoranthene co-treated with chrysene] results in increased expression of CCL6 mRNA (PMID 27858113)
- [Benzo(a)pyrene co-treated with benz(a)anthracene co-treated with benzo(b)fluoranthene co-treated with chrysene] results in increased expression of CCM2L mRNA (PMID 27858113)
- [Benzo(a)pyrene co-treated with benz(a)anthracene co-treated with benzo(b)fluoranthene co-treated with chrysene] results in increased expression of CCND1 mRNA (PMID 27858113)
- [Benzo(a)pyrene co-treated with benz(a)anthracene co-treated with benzo(b)fluoranthene co-treated with chrysene] results in increased expression of CCND2 mRNA (PMID 27858113)
- [Benzo(a)pyrene co-treated with benz(a)anthracene co-treated with benzo(b)fluoranthene co-treated with chrysene] results in increased expression of CCNG1 mRNA (PMID 27858113)
- [Benzo(a)pyrene co-treated with benz(a)anthracene co-treated with benzo(b)fluoranthene co-treated with chrysene] results in decreased expression of CCNJL mRNA (PMID 27858113)
- [Benzo(a)pyrene co-treated with benz(a)anthracene co-treated with benzo(b)fluoranthene co-treated with chrysene] results in decreased expression of CCNL1 mRNA (PMID 27858113)
- [Benzo(a)pyrene co-treated with benz(a)anthracene co-treated with benzo(b)fluoranthene co-treated with chrysene] results in increased expression of CCR7 mRNA (PMID 27858113)
- [Benzo(a)pyrene co-treated with benz(a)anthracene co-treated with benzo(b)fluoranthene co-treated with chrysene] results in increased expression of CD151 mRNA (PMID 27858113)
- [Benzo(a)pyrene co-treated with benz(a)anthracene co-treated with benzo(b)fluoranthene co-treated with chrysene] results in increased expression of CD200 mRNA (PMID 27858113)
- [Benzo(a)pyrene co-treated with benz(a)anthracene co-treated with benzo(b)fluoranthene co-treated with chrysene] results in increased expression of CD209C mRNA (PMID 27858113)
- [Benzo(a)pyrene co-treated with benz(a)anthracene co-treated with benzo(b)fluoranthene co-treated with chrysene] results in increased expression of CD34 mRNA (PMID 27858113)
- [Benzo(a)pyrene co-treated with benz(a)anthracene co-treated with benzo(b)fluoranthene co-treated with chrysene] results in increased expression of CD37 mRNA (PMID 27858113)
- [Benzo(a)pyrene co-treated with benz(a)anthracene co-treated with benzo(b)fluoranthene co-treated with chrysene] results in increased expression of CD48 mRNA (PMID 27858113)
- [Benzo(a)pyrene co-treated with benz(a)anthracene co-treated with benzo(b)fluoranthene co-treated with chrysene] results in increased expression of CD69 mRNA (PMID 27858113)
- [Benzo(a)pyrene co-treated with benz(a)anthracene co-treated with benzo(b)fluoranthene co-treated with chrysene] results in increased expression of CD79B mRNA (PMID 27858113)
- [Benzo(a)pyrene co-treated with benz(a)anthracene co-treated with benzo(b)fluoranthene co-treated with chrysene] results in decreased expression of CD99 mRNA (PMID 27858113)
- [Benzo(a)pyrene co-treated with benz(a)anthracene co-treated with benzo(b)fluoranthene co-treated with chrysene] results in decreased expression of CDH16 mRNA (PMID 27858113)
- [Benzo(a)pyrene co-treated with benz(a)anthracene co-treated with benzo(b)fluoranthene co-treated with chrysene] results in decreased expression of CDHR4 mRNA (PMID 27858113)
- [Benzo(a)pyrene co-treated with benz(a)anthracene co-treated with benzo(b)fluoranthene co-treated with chrysene] results in increased expression of CDKN1A mRNA (PMID 27858113)
- [Benzo(a)pyrene co-treated with benz(a)anthracene co-treated with benzo(b)fluoranthene co-treated with chrysene] results in increased expression of CELF5 mRNA (PMID 27858113)
- [Benzo(a)pyrene co-treated with benz(a)anthracene co-treated with benzo(b)fluoranthene co-treated with chrysene] results in decreased expression of CEP162 mRNA (PMID 27858113)
- [Benzo(a)pyrene co-treated with benz(a)anthracene co-treated with benzo(b)fluoranthene co-treated with chrysene] results in increased expression of CES2B mRNA (PMID 27858113)
- [Benzo(a)pyrene co-treated with benz(a)anthracene co-treated with benzo(b)fluoranthene co-treated with chrysene] results in increased expression of CES2C mRNA (PMID 27858113)
- [Benzo(a)pyrene co-treated with benz(a)anthracene co-treated with benzo(b)fluoranthene co-treated with chrysene] results in increased expression of CES2E mRNA (PMID 27858113)
- [Benzo(a)pyrene co-treated with benz(a)anthracene co-treated with benzo(b)fluoranthene co-treated with chrysene] results in decreased expression of CFB mRNA (PMID 27858113)
- [Benzo(a)pyrene co-treated with benz(a)anthracene co-treated with benzo(b)fluoranthene co-treated with chrysene] results in decreased expression of CHD2 mRNA (PMID 27858113)
- [Benzo(a)pyrene co-treated with benz(a)anthracene co-treated with benzo(b)fluoranthene co-treated with chrysene] results in increased expression of CHIA mRNA (PMID 27858113)
- [Benzo(a)pyrene co-treated with benz(a)anthracene co-treated with benzo(b)fluoranthene co-treated with chrysene] results in decreased expression of CHST1 mRNA (PMID 27858113)
- [Benzo(a)pyrene co-treated with benz(a)anthracene co-treated with benzo(b)fluoranthene co-treated with chrysene] results in increased expression of CIRBP mRNA (PMID 27858113)
- [Benzo(a)pyrene co-treated with benz(a)anthracene co-treated with benzo(b)fluoranthene co-treated with chrysene] results in decreased expression of CITED2 mRNA (PMID 27858113)
- [Benzo(a)pyrene co-treated with benz(a)anthracene co-treated with benzo(b)fluoranthene co-treated with chrysene] results in increased expression of CKAP2 mRNA (PMID 27858113)
- [Benzo(a)pyrene co-treated with benz(a)anthracene co-treated with benzo(b)fluoranthene co-treated with chrysene] results in increased expression of CLEC1A mRNA (PMID 27858113)
- [Benzo(a)pyrene co-treated with benz(a)anthracene co-treated with benzo(b)fluoranthene co-treated with chrysene] results in increased expression of CLEC4A1 mRNA (PMID 27858113)
- [Benzo(a)pyrene co-treated with benz(a)anthracene co-treated with benzo(b)fluoranthene co-treated with chrysene] results in decreased expression of CLEC4G mRNA (PMID 27858113)
- [Benzo(a)pyrene co-treated with benz(a)anthracene co-treated with benzo(b)fluoranthene co-treated with chrysene] results in increased expression of CLSTN2 mRNA (PMID 27858113)
- [Benzo(a)pyrene co-treated with benz(a)anthracene co-treated with benzo(b)fluoranthene co-treated with chrysene] results in decreased expression of CMPK2 mRNA (PMID 27858113)
- [Benzo(a)pyrene co-treated with benz(a)anthracene co-treated with benzo(b)fluoranthene co-treated with chrysene] results in decreased expression of COBL mRNA (PMID 27858113)
- [Benzo(a)pyrene co-treated with benz(a)anthracene co-treated with benzo(b)fluoranthene co-treated with chrysene] results in decreased expression of COL1A1 mRNA (PMID 27858113)
- [Benzo(a)pyrene co-treated with benz(a)anthracene co-treated with benzo(b)fluoranthene co-treated with chrysene] results in decreased expression of COL1A2 mRNA (PMID 27858113)
- [Benzo(a)pyrene co-treated with benz(a)anthracene co-treated with benzo(b)fluoranthene co-treated with chrysene] results in increased expression of COL20A1 mRNA (PMID 27858113)
- [Benzo(a)pyrene co-treated with benz(a)anthracene co-treated with benzo(b)fluoranthene co-treated with chrysene] results in decreased expression of COL3A1 mRNA (PMID 27858113)
- [Benzo(a)pyrene co-treated with benz(a)anthracene co-treated with benzo(b)fluoranthene co-treated with chrysene] results in decreased expression of COL4A4 mRNA (PMID 27858113)
- [Benzo(a)pyrene co-treated with benz(a)anthracene co-treated with benzo(b)fluoranthene co-treated with chrysene] results in decreased expression of COL5A3 mRNA (PMID 27858113)
- [Benzo(a)pyrene co-treated with benz(a)anthracene co-treated with benzo(b)fluoranthene co-treated with chrysene] results in increased expression of COMMD3 mRNA (PMID 27858113)
- [Benzo(a)pyrene co-treated with benz(a)anthracene co-treated with benzo(b)fluoranthene co-treated with chrysene] results in increased expression of COQ10B mRNA (PMID 27858113)
- [Benzo(a)pyrene co-treated with benz(a)anthracene co-treated with benzo(b)fluoranthene co-treated with chrysene] results in increased expression of COQ8A mRNA (PMID 27858113)
- [Benzo(a)pyrene co-treated with benz(a)anthracene co-treated with benzo(b)fluoranthene co-treated with chrysene] results in increased expression of CORO2A mRNA (PMID 27858113)
- [Benzo(a)pyrene co-treated with benz(a)anthracene co-treated with benzo(b)fluoranthene co-treated with chrysene] results in decreased expression of CPLX2 mRNA (PMID 27858113)
- [Benzo(a)pyrene co-treated with benz(a)anthracene co-treated with benzo(b)fluoranthene co-treated with chrysene] results in increased expression of CPNE4 mRNA (PMID 27858113)
- [Benzo(a)pyrene co-treated with benz(a)anthracene co-treated with benzo(b)fluoranthene co-treated with chrysene] results in decreased expression of CPNE5 mRNA (PMID 27858113)
- [Benzo(a)pyrene co-treated with benz(a)anthracene co-treated with benzo(b)fluoranthene co-treated with chrysene] results in increased expression of CPT1C mRNA (PMID 27858113)
- [Benzo(a)pyrene co-treated with benz(a)anthracene co-treated with benzo(b)fluoranthene co-treated with chrysene] results in increased expression of CR2 mRNA (PMID 27858113)
- [Benzo(a)pyrene co-treated with benz(a)anthracene co-treated with benzo(b)fluoranthene co-treated with chrysene] results in decreased expression of CRK mRNA (PMID 27858113)
- [Benzo(a)pyrene co-treated with benz(a)anthracene co-treated with benzo(b)fluoranthene co-treated with chrysene] results in increased expression of CRNDE mRNA (PMID 27858113)
- [Benzo(a)pyrene co-treated with benz(a)anthracene co-treated with benzo(b)fluoranthene co-treated with chrysene] results in increased expression of CST8 mRNA (PMID 27858113)
- [Benzo(a)pyrene co-treated with benz(a)anthracene co-treated with benzo(b)fluoranthene co-treated with chrysene] results in increased expression of CTLA2B mRNA (PMID 27858113)
